Pathway: tricarboxylic acid cycle
Organism: Bartonella tribocorum (strain DSM 28219 / CCUG 45778 / CIP 105476 / IBS 506)

Class: Carbohydrate metabolism

Sub-pathway: succinate from succinyl-CoA (ligase route)
Step 1 of 1: Succinate--CoA ligase [ADP-forming] subunit beta, gene sucC (BT_2678), UniProt A9IZV3, EC 6.2.1.5
  succinyl-CoA + ADP + phosphate => succinate + ATP + CoA [RHEA:17661]
  succinyl-CoA + GDP + phosphate => GTP + succinate + CoA [RHEA:22120]
  Cofactors: Mg(2+)
  Function: Succinyl-CoA synthetase functions in the citric acid cycle (TCA), coupling the hydrolysis of succinyl-CoA to the synthesis of either ATP or GTP and thus represents the only step of substrate-level phosphorylation in the TCA. The beta subunit provides nucleotide specificity of the enzyme and binds the substrate succinate, while the binding sites for coenzyme A and phosphate are found in the alpha subunit.
  Evidence for the pathway: by sequence model
